# CDC45 mutation
KEGG variant 8318v1, Homo sapiens
Type: Loss of function
Gene: CDC45  cell division control protein 45 homolog isoform 2

[Variations]
  mutations; OmimVar: 603465

[Networks]
  DNA replication (nt06509)

[Diseases]
  Meier-Gorlin syndrome (H01889)

[References]
  Fenwick AL et al. Mutations in CDC45, Encoding an Essential Component of the Pre-initiation Complex, Cause Meier-Gorlin Syndrome and Craniosynostosis. Am J Hum Genet 99:125-38 (2016) doi:10.1016/j.ajhg.2016.05.019
